MNXR203681: reaction in the MetaNetX namespace

Reaction: reduced [NADPH--hemoprotein reductase] + testosterone + O2 = oxidized [NADPH--hemoprotein reductase] + 15alpha,17beta-dihydroxyandrost-4-en-3-one + H2O
Not balanced or not checked.
Compounds:
- reduced [NADPH--hemoprotein reductase] (MNXM1090405; rheaG:11964)
- testosterone (MNXM1363892; chebi:17347), C19H28O2, charge 0, SMILES C[C@]12CC[C@H]3[C@@H](CCC4=CC(=O)CC[C@@]43C)[C@@H]1CC[C@@H]2O
- O2 (MNXM735438; chebi:15379), O2, charge 0, SMILES O=O
- oxidized [NADPH--hemoprotein reductase] (MNXM1090406; rheaG:11965)
- 15alpha,17beta-dihydroxyandrost-4-en-3-one (MNXM1369133; chebi:34161), C19H28O3, charge 0, SMILES C[C@]12CC[C@H]3[C@@H](CCC4=CC(=O)CC[C@@]43C)[C@@H]1[C@@H](O)C[C@@H]2O
- H2O (WATER; mnx:WATER), H2O, charge 0, SMILES [H]O[H]

The same reaction in each source database:
- Rhea 83131: testosterone + reduced [NADPH--hemoprotein reductase] + O2 = 15alpha,17beta-dihydroxyandrost-4-en-3-one + oxidized [NADPH--hemoprotein reductase] + H2O + H(+)
